Possible Homo sapiens genes, matched automatically to the figure's text: DPP4, NRP1, ACE2, MMP9

Caption: Schematic overview of the molecular mechanisms involving the interaction between the SARS-CoV-2 S protein and NRP1, DPP4, and CD147 cellular receptors. NRP1 (in red) can function as either a co-receptor or a receptor, depending on the tissue or cell type. DPP4 (in red) may facilitate the S protein binding to ACE2 (in red), and CD147 (in red) can eventually act as a receptor. Additionally, both DPP4 and CD147 (in red) can promote the production of pro-inflammatory cytokines, VEGF, and the activation of NRP1. The interaction between VEGF, VEGF-R2, and NRP1 can stimulate angiogenesis and cell migration. Moreover, elevated VEGF levels can activate ADAM9/10 metalloproteinases, which leads to the release of both the extracellular domain and the cytoplasmic tail of NRP1, thereby disrupting the VEGF-NRP1 signaling pathway. Created in BioRender. de Melo, M.P. (2025) https://BioRender.com
Paper: SARS-CoV-2 Spike Protein and Long COVID—Part 2: Understanding the Impact of Spike Protein and Cellular Receptor Interactions on the Pathophysiology of Long COVID Syndrome. Bruno Pereira de Melo, et al. Viruses. 2025 May;17(5). PMC12115913, F4
Pathway figure: The molecular mechanisms involving the interaction between the SARS-CoV-2 S protein and NRP1, DPP4, and CD147 cellular receptors
